RHEA:71027: L-glutamine(in) + L-phenylalanine(out) = L-glutamine(out) + L-phenylalanine(in)

Left side:
- L-glutamine [L-glutamine zwitterion] (inside): CHEBI:58359; formula C5H10N2O3, charge 0; SMILES NC(=O)CC[C@H]([NH3+])C(=O)[O-]
- L-phenylalanine [L-phenylalanine zwitterion] (outside): CHEBI:58095; formula C9H11NO2, charge 0; SMILES [NH3+][C@@H](Cc1ccccc1)C(=O)[O-]
Right side:
- L-glutamine [L-glutamine zwitterion] (outside): CHEBI:58359; formula C5H10N2O3, charge 0; SMILES NC(=O)CC[C@H]([NH3+])C(=O)[O-]
- L-phenylalanine [L-phenylalanine zwitterion] (inside): CHEBI:58095; formula C9H11NO2, charge 0; SMILES [NH3+][C@@H](Cc1ccccc1)C(=O)[O-]
Reaction SMILES (left to right): [NH3+][C@@H](CC1=CC=CC=C1)C(=O)[O-].NC(=O)CC[C@H]([NH3+])C(=O)[O-]>>[NH3+][C@@H](CC1=CC=CC=C1)C(=O)[O-].NC(=O)CC[C@H]([NH3+])C(=O)[O-]
Status: approved, transport across a membrane, chemically balanced.

Enzymes curated in Swiss-Prot (9 proteins, 5 organisms):
- Homo sapiens (Human): SLC7A5, Large neutral amino acids transporter small subunit 1 (Q01650; experimental; PMID:11847106); SLC7A8, Large neutral amino acids transporter small subunit 2 (Q9UHI5; experimental; PMID:11847106)
- Mus musculus (Mouse): Slc7a8, Large neutral amino acids transporter small subunit 2 (Q9QXW9; by similarity); Slc7a5, Large neutral amino acids transporter small subunit 1 (Q9Z127; by similarity)
- Oryctolagus cuniculus (Rabbit): SLC7A5, Large neutral amino acids transporter small subunit 1 (Q7YQK4; by similarity); SLC7A8, Large neutral amino acids transporter small subunit 2 (Q9N1Q4; by similarity)
- Pongo abelii (Sumatran orangutan) (Pongo pygmaeus abelii): SLC7A8, Large neutral amino acids transporter small subunit 2 (Q5RAE3; by similarity)
- Rattus norvegicus (Rat): Slc7a5, Large neutral amino acids transporter small subunit 1 (Q63016; by similarity); Slc7a8, Large neutral amino acids transporter small subunit 2 (Q9WVR6; by similarity)

Literature: PMID:11847106
